APRG1 (Homo sapiens): relations recorded in Comparative Toxicogenomics Database

APRG1 is affected by 17beta-estradiol [PMID 21632981]; 2,3,7,8-tetrachlorodibenzodioxine [PMID 20106945]; Arsenic [PMID 25304211]; aflatoxin B1 [PMID 27153756]; all-trans-retinoic acid [PMID 33167477]; aristolochic acid A [PMID 33212167]; cisplatin [PMID 27392435]; copper(II) sulfate [PMID 19549813]; folic acid [PMID 21867686]; quercetin [PMID 21632981]; quinolin-8-ol [PMID 21632981]; silicon dioxide [PMID 25895662]; sodium arsenite [PMID 29301061]; sunitinib [PMID 31533062].